Regulon: sigD regulon
Species: Bacillus subtilis 168
Database: SubtiWiki
Description: RNA polymerase sigma factor SigD
Regulator gene: RNA polymerase sigma-28 factor (sigma-D)
Function: regulation of flagella, motility, chemotaxis and autolysis
Locus: BSU_16470

Activated targets (123):
Operon ylxF-fliK-flgD-flgE-swrD-fliL-fliM-fliY-cheY-fliO-fliP-fliQ-fliR-flhB-flhA-flhF-flhG-cheB-cheA-cheW-cheC-cheD-sigD-swrB
  - ylxF (BSU_16260), unknown: sigma factor
  - fliK (BSU_16270), flagellar hook-length control: sigma factor
  - flgD (BSU_16280), flagellar hook cap: sigma factor
  - flgE (BSU_16290), flagellar hook protein: sigma factor
  - swrD (BSU_16299), swarming protein: sigma factor
  - fliL (BSU_16300), flagellar protein required for flagellar formation, membrane protein: sigma factor
  - fliM (BSU_16310), flagellar C ring protein: sigma factor
  - fliY (BSU_16320), flagellar C ring protein: sigma factor
  - cheY (BSU_16330), two-component response regulator: sigma factor
  - fliO (BSU_16340), part of the type III CORE export apparatus: sigma factor
  - fliP (BSU_16350), part of the type III CORE export apparatus: sigma factor
  - fliQ (BSU_16360), part of the type III CORE export apparatus: sigma factor
  - fliR (BSU_16370), part of the type III CORE export apparatus: sigma factor
  - flhB (BSU_16380), part of the type III CORE export apparatus: sigma factor
  - flhA (BSU_16390), part of the type III CORE export apparatus: sigma factor
  - flhF (BSU_16400), signal recognition particle-like GTPase: sigma factor
  - flhG (BSU_16410), GTPase activating protein: sigma factor
  - cheB (BSU_16420), MCP-glutamate methylesterase / two-component response regulator-like: sigma factor
  - cheA (BSU_16430), two-component sensor kinase: sigma factor
  - cheW (BSU_16440), CheA modulator: sigma factor
  - cheC (BSU_16450), CheY-P phosphatase: sigma factor
  - cheD (BSU_16460), protein deaminase, CheC activity modulator: sigma factor
  - sigD (BSU_16470), RNA polymerase sigma factor SigD: sigma factor
  - swrB (BSU_16480), unknown: sigma factor
Operon dltX-dltA-dltB-dltC-dltD-dltE
  - dltX (BSU_38499), membrane microprotein: sigma factor
  - dltA (BSU_38500), D-alanyl-D-alanine carrier protein ligase: sigma factor
  - dltB (BSU_38510), D-alanine transfer from DltC to undecaprenol-phosphate: sigma factor
  - dltC (BSU_38520), D-alanine carrier protein: sigma factor
  - dltD (BSU_38530), D-alanine transfer from undecaprenol-phosphate to the poly(glycerophosphate) chain: sigma factor
  - dltE (BSU_38540), D-alanine transfer from undecaprenol-phosphate to the poly(glycerophosphate) chain: sigma factor
- sivC (BSU_15960), inhibitor of entry into sporulation: sigma factor
- yoyG (BSU_19749), unknown: sigma factor
- mcpC (BSU_13950), methyl-accepting chemotaxis protein: sigma factor
Operon yjcP-yjcQ
  - yjcP (BSU_11940), unknown: sigma factor
  - yjcQ (BSU_11950), unknown: sigma factor
Operon yabM-yabN-rqcP-yabP-shfA-divIC-yabR
  - yabM (BSU_00570), unknown: sigma factor
  - yabN (BSU_00580), unknown: sigma factor
  - rqcP (BSU_00590), ribosome-associated quality control factor, P-site tRNA stabilizing factor: sigma factor
  - yabP (BSU_00600), unknown: sigma factor
  - yabQ (BSU_00610), sporulation heterogeneity factor Antidote: sigma factor
  - divIC (BSU_00620), cell-division protein, member of the divisome: sigma factor
  - yabR (BSU_00630), unknown: sigma factor
- hemAT (BSU_10380), haem-based aerotactic transducer: sigma factor
Operon swrAA/2-minJ
  - swrAA/2 (BSU_35239), swarming motility protein: sigma factor
  - minJ (BSU_35220), topological determinant of cell division: sigma factor
Operon rnhB-ylqG-ylqH
  - rnhB (BSU_16060), RNase HII: sigma factor
  - ylqG (BSU_16070), unknown: sigma factor
  - ylqH (BSU_16080), unknown: sigma factor
- yqaS (BSU_26200), unknown: sigma factor
Operon ytlP-ytlQ-ytlR-amyX
  - ytlP (BSU_29960), putative 2´-CPDase: sigma factor
  - ytlQ (BSU_29950), unknown: sigma factor
  - ytlR (BSU_29940), unknown: sigma factor
  - amyX (BSU_29930), pullulanase: sigma factor
- S1559 (new_4164565_4165231), antisense RNA to gdpP: sigma factor
- tlpB (BSU_31230), methyl-accepting chemotaxis protein: sigma factor
- degR (BSU_21940), positive effector of DegU-phosphate stability: sigma factor
- ybdO (BSU_02050), unknown: sigma factor
- sigA (BSU_25200), RNA polymerase major sigma factor SigA: sigma factor
- yscB (BSU_28890), unknown: sigma factor
Operon lytA-lytB-lytC
  - lytA (BSU_35640), secretion of major autolysin LytC: sigma factor
  - lytB (BSU_35630), modifier protein of major autolysin LytC: sigma factor
  - lytC (BSU_35620), N-acetylmuramoyl-L-alanine amidase: sigma factor
- tlpC (BSU_03440), methyl-accepting chemotaxis protein: sigma factor
- pgdS (BSU_35860), gamma-DL-glutamyl hydrolase: sigma factor
Operon flgB-flgC-fliE-fliF-fliG-fliH-fliI-fliJ-ylxF-fliK-flgD-flgE-swrD-fliL-fliM-fliY-cheY-fliO-fliP-fliQ-fliR-flhB-flhA-flhF-flhG-cheB-cheA-cheW-cheC-cheD-sigD-swrB
  - flgB (BSU_16180), flagellar basal-body rod protein: sigma factor
  - flgC (BSU_16190), flagellar basal-body rod protein: sigma factor
  - fliE (BSU_16200), flagellar hook-basal body protein: sigma factor
  - fliF (BSU_16210), flagellar basal-body M-ring protein: sigma factor
  - fliG (BSU_16220), flagellar C ring protein: sigma factor
  - fliH (BSU_16230), flagellar assembly protein: sigma factor
  - fliI (BSU_16240), flagellar-specific ATPase: sigma factor
  - fliJ (BSU_16250), flagellar protein required for formation of basal body: sigma factor
- cwlS (BSU_19410), D,L-endopeptidase, peptidoglycan hydrolase: sigma factor
- cheV (BSU_14010), CheA modulator: sigma factor
- yvbI (BSU_33870), unknown: sigma factor
- yoaH (BSU_18610), membrane-bound chemotaxis receptor: sigma factor
- xkdA (BSU_12500), unknown: sigma factor
Operon flgM-flgN-flgK-flgL
  - flgM (BSU_35430), anti-SigD: sigma factor
  - flgN (BSU_35420), flagellar filament assembly protein: sigma factor
  - flgK (BSU_35410), flagellar hook-filament junction proteins: sigma factor
  - flgL (BSU_35400), flagellar hook-filament junction proteins: sigma factor
Operon yvyC-fliD-fliS-fliT-smiA-S1350-hpf
  - yvyC (BSU_35350), unknown: sigma factor
  - fliD (BSU_35340), extracytoplasmic chaperone required for polymerization of flagellin: sigma factor
  - fliS (BSU_35330), chaperone for flagellin export: sigma factor
  - fliT (BSU_35320), chaperone for FliD export: sigma factor
  - smiA (BSU_35319), adaptor protein for LonA-mediated degradation of SwrA: sigma factor
  - S1350 (new_3631609_3631729_c), new RNA feature: sigma factor
  - hpf (BSU_35310), ribosome hibernation promoting factor: sigma factor
- epr (BSU_38400), minor extracellular serine protease: sigma factor
- mcpB (BSU_31260), methyl-accepting chemotaxis protein: sigma factor
Operon cgeC-cgeD-cgeE
  - cgeC (BSU_19770), unknown: sigma factor
  - cgeD (BSU_19760), unknown: sigma factor
  - cgeE (BSU_19750), unknown: sigma factor
- yjfB (BSU_12120), unknown: sigma factor
Operon tlpA-mcpA
  - tlpA (BSU_31250), methyl-accepting chemotaxis protein: sigma factor
  - mcpA (BSU_31240), methyl-accepting chemotaxis protein: sigma factor
- yqaR (BSU_26210), unknown: sigma factor
Operon nfrA-ywcH
  - nfrA (BSU_38110), FMN-containing NADPH-linked nitro/flavin reductase: sigma factor
  - ywcH (BSU_38100), unknown: sigma factor
Operon motA-motB
  - motA (BSU_13690), flagellar stator subunit: sigma factor
  - motB (BSU_13680), flagellar stator subunit: sigma factor
- cwlQ (BSU_11570), lytic transglycosylase: sigma factor
- yjcM (BSU_11910), unknown: sigma factor
- hag (BSU_35360), flagellin protein: sigma factor
- lytF (BSU_09370), gamma-D-glutamate-meso-diaminopimelate muropeptidase (minor autolysin): sigma factor
- yxkC (BSU_38850), unknown: sigma factor
- dgcW (BSU_13420), diguanylate cyclase and potential phosphodiesterase: sigma factor
- csrA (BSU_35370), RNA chaperone, motility regulator: sigma factor
Operon swrA-swrAA/2
  - swrA (BSU_35230), swarming motility protein: sigma factor
- rnaC (BSU_misc_RNA_82), small RNA, controls AbrB expression: sigma factor
Operon flhO-flhP
  - flhO (BSU_36400), flagellar basal-body rod protein: sigma factor
  - flhP (BSU_36390), flagellar hook-basal body rod protein: sigma factor
- yvaQ (BSU_33690), membrane-bound chemotaxis receptor: sigma factor
- yxkH (BSU_38800), unknown: sigma factor
Operon yfmT-yfmS
  - yfmT (BSU_07350), vanillin dehydrogenase: sigma factor
  - yfmS (BSU_07360), soluble chemotaxis receptor: sigma factor
- lytD (BSU_35780), peptidoglycan N-acetylglucosaminidase: sigma factor
- yvyF (BSU_35440), unknown: sigma factor
- comFC (BSU_35450), ssDNA-binding protein: sigma factor
- comFA (BSU_35470), ATP-binding protein: sigma factor
- fliW (BSU_35380), flagellar assembly factor, CsrA antagonist: sigma factor
- comFB (BSU_35460), negative effector of motility: sigma factor
- yviE (BSU_35390), unknown: sigma factor
